# ATP:pantothenate 4'-phosphotransferase
KEGG reaction R02971

Equation
ATP + Pantetheine <=> ADP + Pantetheine 4'-phosphate

Compounds
* ATP (C00002, C10H16N5O13P3)
* ADP (C00008, C10H15N5O10P2)
* Pantetheine (C00831, C11H22N2O4S)
* Pantetheine 4'-phosphate (C01134, C11H23N2O7PS)

Substrate-product pairs
* ATP / ADP (RC00002)
* Pantetheine / Pantetheine 4'-phosphate (RC00017)

Pathways
* Pantothenate and CoA biosynthesis (map00770)
* Metabolic pathways (map01100)

Enzymes
* pantothenate kinase (EC 2.7.1.33)
* pantetheine kinase (EC 2.7.1.34)

Orthologs
* type I pantothenate kinase (coaA, K00867): E. coli coaA
* biotin---[acetyl-CoA-carboxylase] ligase / type III pantothenate kinase (birA-coaX, K01947)
* type III pantothenate kinase (coaX, K03525)
* type II pantothenate kinase (PANK1_2_3, CAB1, K09680): human PANK1, PANK4, PANK3, PANK2; budding yeast CAB1; Arabidopsis PANK1

Cross-references
* RHEA: 22475
